Terpenoids and their gene regulatory networks in Opisthopappus taihangensis ‘Taihang Mingzhu’ as detected by transcriptome and metabolome analyses
Terpenoids and their gene regulatory networks in Opisthopappus taihangensis ‘Taihang Mingzhu’ as detected by transcriptome and metabolome analyses. Hua Liu, et al. Front Plant Sci. 2022;13:1014114. PMC9557748, F5

Important transcription factors in the terpenoid synthesis pathway of ‘Taihang Mingzhu’.

Possible Homo sapiens genes, matched automatically to the figure's text: MVK, MVD, KLHL27
